Reaction: (13Z,16Z)-docosadienoyl-CoA + H2O = (13Z,16Z)-docosadienoic acid + CoA
Mass and charge balanced.

The same reaction in each source database:
- BiGG: Coenzyme A + H+ + 13Z,16Z-Docosadienoic Acid = H2O H2O + 13Z,16Z-Docosadienoyl Coenzyme A
- KEGG: (13Z,16Z)-Docosadienoyl-CoA + H2O <=> CoA + (13Z,16Z)-Docosadienoic acid
- ModelSEED: H2O + (13Z,16Z)-Docosadi-13,16-enoyl-CoA = CoA + H+ + 13,16-Docosadienoic acid
- VMH: Water + 13Z,16Z-Docosadienoyl Coenzyme A => h + Coenzyme A + 13Z,16Z-docosadienoic acid

Names: Palmitoyl Coenzyme A Hydrolase; R08273
EC numbers: 3.1.2.-
Source identifiers: BiGG HMR_0434, KEGG R08273, ModelSEED rxn11801, VMH HMR_0434
MetaNetX MNXR189205
